Possible Homo sapiens genes, matched automatically to the figure's text: CASP6, CASP14, CASP9, CASP5, CASP10, CASP8, CASP4, PPRC1, CASP7, CASP3, CASP12, CASP1, CASP2

Caption: PRC compounds may selectively target cancer cells with high NQO1 enzymatic activity by oxidative-stress dependent induction of the mitochondrial pathway of apoptosis. In this model, NQO1-dependent bioreductive activation is followed by spontaneous electron transfer between reduced PRC leuco-form and molecular oxygen leading to intracellular ROS formation with regeneration of the oxidized PRC dye-form. Consistent with this model, NQO1-inhibition by dicoumarol (DC), antioxidant intervention by catalase, and caspase inhibition by zVADfmk suppress PRC-induced apoptosis in human G361 melanoma cells. See discussion for detailed explanation.
Paper: NQO1-activated Phenothiazinium Redox Cyclers for the Targeted Bioreductive Induction of Cancer Cell Apoptosis. Georg T. Wondrak. Free Radic Biol Med. ;43(2):178-190. PMC2705808, F7
Pathway figure: NQO1-activated Phenothiazinium Redox Cyclers for the Targeted Bioreductive Induction of Cancer Cell Apoptosis
